Aryl hydrocarbon receptor（AhR）activation
Key event 2430, AOP-Wiki

Level of organisation: Molecular
Downstream events: Increase, Oxidative Stress; Up Regulation, CYP1A1; Activation of PPARγ

Part of:
- Binding and activation of AhR lead to cardiovascular aging (AOP 645, as molecular initiating event)
- Binding and activation of AhR/PPARγ lead to lipid metabolism disorders (AOP 646, as molecular initiating event)